One subsystem of Casini2022 - Methanothermobacter marburgensis Marburg (BioModels MODEL2211290003), a genome-scale metabolic model of Methanothermobacter marburgensis str. Marburg: 1 reaction.

reaction | equation | compartment | EC | gene rule | PMID
spontaneous iminoaspartate to oxaloacetate | Iminoaspartate, 2-iminobutanedioate, 2-iminosuccinate + water ⇌ Oxaloacetate + Ammonia | cytosol | - | - | -

Subsystem: Small-Molecule Reaction, NAD/NADP biosynthesis